methylsalicylate biosynthesis

Organisms with evidence: Solanum lycopersicum
Source: PlantCyc 17.0

Reaction steps:
1. S-adenosyl-L-methionine + salicylate => methylsalicylate + S-adenosyl-L-homocysteine (EC 2.1.1.274; RXN-6723)
   enzyme: Peaxi162Scf00423g00119 [Petunia axillaris], encoded by Peaxi162Scf00423g00119
   enzyme: Peaxi162Scf03967g00005 [Petunia axillaris], encoded by Peaxi162Scf03967g00005
   enzyme: Peaxi162Scf00423g00020 [Petunia axillaris], encoded by Peaxi162Scf00423g00020
   enzyme: Peaxi162Scf00363g00003 [Petunia axillaris], encoded by Peaxi162Scf00363g00003
   enzyme: Peaxi162Scf00047g01123 [Petunia axillaris], encoded by Peaxi162Scf00047g01123
   enzyme: Peaxi162Scf00536g00911 [Petunia axillaris], encoded by Peaxi162Scf00536g00911
   enzyme: Peaxi162Scf00901g00420 [Petunia axillaris], encoded by Peaxi162Scf00901g00420
   enzyme: Peaxi162Scf01586g00008 [Petunia axillaris], encoded by Peaxi162Scf01586g00008
   enzyme: Peaxi162Scf01586g00007 [Petunia axillaris], encoded by Peaxi162Scf01586g00007
   enzyme: Peaxi162Scf00047g00116 [Petunia axillaris], encoded by Peaxi162Scf00047g00116
   enzyme: salicylate 1-O-methyltransferase [Solanum lycopersicum], encoded by SAMT1; evidence: PMID 20070566, 20059742. Note: Searching the TIGR tomato EST database with the sequence information of the benzoate methyltransferase from Petunia a cDNA presumably encoding a salicylate O-methyltransferase has been identified for Solanum lycopersicum. The gene was designated SAMT1, cloned and expressed in E. coli and subjected to biochemical assays to determine catalytic properties of the enzyme. It could be demonstrated that the SAMT1 encoded protein was very specific for salicylate forming methylsalicylate, hence acting as a salicylate 1-O-methyltransferase. This molecular function could be corroborated in in vivo experiments with transgenic plants, bearing either the overexpressed or eliminated gene. Sense lines produced significantly more methylsalicylate than control plants whereas antisense lines were reduced up to 70%, indicating that other methyltransferases may also be involved in the biosynthesis of methylsalicylate. In addition, overexpression of SAMT1 in pathogen infected transgenic plants accumulated higher amounts of both salicylate and methylsalicylate indicating a disruption of the flux in the salicylate biosynthetic pathway. Moreover, silencing of SAMT1 resulted in a higher infection rate by spider mites (Tetranychus urticae) in tomato because this plant pest became virtually undetectable for their predators. The turning-off of SAMT1 also reduced the susceptibility of the tomato plants towards the root fungus Fusarium oxysporum indicating that SAMT1 and its encoded enzyme are able to interfere with direct and indirect plant defense reactions.
   enzyme: S-adenosyl-L-methionine:benzoic acid-salicylic acid carboxymethyltransferase [Arabidopsis thaliana], gene not recorded; activated by (-)-methyl jasmonate, alamethicin; evidence: PMID 14617060. Note: The expression of the Arabidopsis thaliana gene At3g11480 was induced by both biotic and abiotic treatment and thought to be involved in plant defense mechanism by emitting volatile benzenoid esters. The cDNA clone of the gene was functionally expressed in Escherichia coli and its functions as SAM:benzoic acid-salicylic acid carboxymethyltransferase (AtBSMT1) demonstrated. The enzyme belongs to the SABATH family and its expression correlates perfectly with methylsalicylate emission when stress is applied to the plant. The enzyme is a homodimer of about 91 kDa. The pH optimum lies between 7 and 8. BSMT1 is highly expressed in flowers but is also found at lower levels in leaves and stems. The catalytic efficiency of AtBSMT1 with salicylic acid was about 50% higher than with benzoic acid. The strong expression of AtBSMT1 after wounding, alamethicin and methyl jasmonate treatment and Plutella xylostella herbivory supports the possible role of this enzyme in direct plant defense.
   enzyme: S-adenosyl-L-methionine:benzoic acid-salicylic acid carboxymethyltransferase [Arabidopsis lyrata], gene not recorded
   enzyme: Peaxi162Scf00245g00010 [Petunia axillaris], encoded by Peaxi162Scf00245g00010
   enzyme: Peaxi162Scf00047g01129 [Petunia axillaris], encoded by Peaxi162Scf00047g01129

Genes (13): Peaxi162Scf00423g00119, Peaxi162Scf03967g00005, Peaxi162Scf00423g00020, Peaxi162Scf00363g00003, Peaxi162Scf00047g01123, Peaxi162Scf00536g00911, Peaxi162Scf00901g00420, Peaxi162Scf01586g00008, Peaxi162Scf01586g00007, Peaxi162Scf00047g00116, SAMT1, Peaxi162Scf00245g00010, Peaxi162Scf00047g01129

Identifier: PWY18C3-22
Pathway class: Salicylate Biosynthesis
Part of: superpathway of methylsalicylate metabolism
Linked pathways: methylsalicylate -> methylsalicylate degradation -> phenylpropanoid volatiles glycoconjugation (tomato); salicylate -> salicylate biosynthesis III
Expected taxonomic range: Magnoliopsida
References: PMID 9881368, 24692651, 23955880, 26197563, 16222805, 11960742, 20462477, 23383981, 12921438, 8880210, 17810266, 15283665, 17904410, 17916738, 17916698, 19131332, 21311035, 20070566, 20059742

Summary:
The organic volatile methylsalicylate is one of the more than 400 identified volatile organic compounds (VOCs) in plants detected so far [PMID 9881368] which play important roles in defining taste and aroma in fruits such as tomato [PMID 24692651]. But VOCs also represent compounds involved in plant defense through luring predators to plants preyed on by pests [PMID 23955880, 26197563, 16222805] and reproductive biology by attracting pollinators [PMID 11960742, 20462477, 23383981, 12921438]. Although hundreds of VOCs have been found in tomato, methylsalicylate belongs to the few aroma and flavor forming volatile compounds which are above the range of olfactory threshold perceivable by humans. Methylsalicylate is the principal compound (98%) found in essential oil of the perennial plant wintergreen (Gaultheria procumbens) and has been frequently used as food and medicinal additive claimed to have contributed to a drop in cardiovascular mortality in the United States. On the other side, methylsalicylate has also been under investigation because of potential poisoning effects on humans [PMID 8880210]. The catalyzing enzyme, i.e. salicylate 1-O-methyltransferase has been first characterized from Clarkia breweri which is also a member of a new methyltransferase family referred to as SABATH. Salicylate is known as an hormone that is involved in systemic disease resistant in plants, also referred to as systemic acquired resistance (SAR) [PMID 17810266, 15283665, 17904410] but growing evidence points to methylsalicylate as the transmitted signal [PMID 17916738, 17916698, 19131332, 21311035]. However, in order to initiate SAR methylsalicylate must be converted back to salicylate at the target location because in many cases O-methylester of plant hormones have been shown to be ineffective (see methylsalicylate degradation). In tomato, a cDNA encoding a salicylate O-methyltransferase (SAMT1) has been identified, cloned and expressed in E. coli and subsequently subjected to biochemical assays to determine catalytic properties of the enzyme [PMID 20070566]. It could be demonstrated that the SAMT1 encoded protein was very specific for salicylate forming methylsalicylate, hence acting as a salicylate 1-O-methyltransferase. This finding was confirmed by in vivo experiments with sense and antisense transgenic plants either producing significantly more methylsalicylate than control plants or significantly less of the methylsalicylate product [PMID 20070566]. In addition, silencing SAMT1 resulted in a higher infection rate by spider mites (Tetranychus urticae) in tomato because this plant pest became virtually undetectable for their predators. The switching-off of SAMT1 also made tomato plants more prone towards the root fungus Fusarium oxysporum indicating that SAMT1 and its encoded enzyme is able to interfere with direct and indirect plant defense reactions [PMID 20059742].
